# hsa-miR-185-5p

Organism: Homo sapiens
Source: DIANA-TarBase

Experimentally supported targets (224):
ABCG1, ACBD3, ADIPOR1, AFDN, AHSA1, AKAP10, ALDH1A1, ANAPC13, ANKRD12, AP1S3, AP3M1, ARF3, ARFGEF3, ARID1A, ASH1L, ATG2A, BAG1, BAZ1A, BCLAF1, BMP2K, BPTF, BRD4, BTG2, CAMK2D, CCDC43,
CCL22, CD80, CD8A, CDC42, CDK5RAP2, CERS6, CHD4, CKAP4, CLSTN1, CNKSR3, COL1A1, COL3A1, COL5A2, COPB1, CORO1A, COXFA4, CPNE1, CSTB, DACT1, DCUN1D3, DDHD1, DDR2, DHRSX, DICER1, DNAJB12,
DST, DYNLL2, EFNA1, EHBP1, EIF4EBP2, ENPP5, EPAS1, ETS1, FAM120B, FBXO46, FNDC3B, FRK, GAA, GAD2, GBA2, GFPT1, GGA2, GNA13, GSK3B, GTF3C4, HDAC7, HDLBP, HECTD2, HIPK2, HLA-C,
HMGA2, HNRNPLL, HSPA5, HUWE1, ICE1, ID4, IER5, IFI44L, IGF2, INTS3, JAM3, KAT6A, KDELR1, KDM2A, KIF19, KLHDC10, KRR1, LCLAT1, LCOR, LDLR, LENG8, LTA4H, LUZP1, LYN, MAP1B,
MATR3, MAU2, MBLAC2, MDM2, MEF2D, MFHAS1, MGAT2, MID1IP1, MIEF1, MME, MYL6B, MYLK, NACC1, NFIX, NFKBID, NR4A2, NRP1, NRROS, NSD2, NVL, NXF1, OPA1, PARP9, PATL1, PCBP1,
PCDHGC3, PDCD4, PDE12, PFKFB2, PHLDB1, PIP5K1C, PLAT, POLR1D, POLR2A, POSTN, PPP1R18, PPP2R5C, PPY, PROSER1, PRUNE1, PTMS, PTPN11, PTPN6, PUDP, RAB1B, RAB2A, RAPH1, RASD1, RASGRP3, RASSF8,
RBM47, RESF1, REV3L, RHOB, RICTOR, RRAGA, RREB1, RYK, SDCBP, SECISBP2, SEL1L3, SELENOF, SERPINB9, SERPINI1, SET, SETD5, SF3B2, SIK1, SLC30A7, SMARCA2, SMG6, SORT1, SOX6, SPSB1, SPTBN1,
STAG1, STAU1, STC1, STX6, TAGLN2, TAOK1, TBC1D20, TBC1D9, TBC1D9B, TBX3, TEAD1, TEX10, TICRR, TLE3, TMBIM6, TMEM165, TMX2, TNKS2, TNPO1, TNS1, TOGARAM2, TP53I11, TPM4, TRAPPC13, TRIM38,
TRIP12, TRPV6, TRRAP, TTLL4, TUBGCP3, UBAP2L, UBE2E1, UBE2Z, UFL1, USP33, VEGFA, VWA5A, WDSUB1, WNK3, WWTR1, YME1L1, YWHAB, YWHAQ, ZBTB21, ZBTB25, ZNF292, ZNF33A, ZNF586, ZXDB
